MNXR162388: Phosphatidyl serine syntase(C18:0,C18:1)

Reaction: CDP diacylglycerol(plasmodium,C18:0,C18:1) + L-serine = Phosphatidyl serine(plasmodium,C18:0,C18:1) + CMP
Not balanced or not checked.

The same reaction in each source database:
- BiGG PSSA_18_0_18_1 (Phosphatidyl serine syntase(C18:0,C18:1)): CMP C9H12N3O8P + H+ + Phosphatidyl serine(plasmodium,C18:0,C18:1) = L-Serine + CDP diacylglycerol(plasmodium,C18:0,C18:1)
